Paradigm for Wnt5ahi fibroblast involvement in the scleral ECM homeostasis and pathogenesis of myopia
Decreased scleral Wnt5ahi fibroblasts exacerbate myopia progression by disrupting extracellular matrix homeostasis in mice. He Zhu, et al. Nat Commun. 2026;17(NA). PMC12808304, F8

Abnormal visual stimulation propagating via the retina-choroid-sclera signalling cascade reduces Wnt5ahi fibroblast numbers and/or activity, and thus Wnt5a secretion. Subsequently, the expression of genes for ECM molecules such as Col1a1, Sparc, Pcolce, Pcelce2, Adamts2, Bmp1, and Igta2 is downregulated via the noncanonical Wnt signalling pathway (Wnt5a-Ca2+-CaMKII). This response may disrupt ECM structural organisation, decrease collagen I level, and reduce the collagen fibril diameter, finally resulting in myopia progression due to increased distension of the posterior sclera under constant intraocular pressure

Possible Homo sapiens genes, matched automatically to the figure's text: ROR2, ROR1, WNT5A, ITGA2, SPARC, PCOLCE, PCOLCE2, ADAMTS2, BMP1
Possible Mus musculus genes, matched automatically to the figure's text: Ror2, Ror1, Wnt5a, Itga2, Sparc, Pcolce, Pcolce2, Adamts2, Bmp1
